MNXR137072: Gly-Met transport via proton symport

Reaction: PMF [side 1] + glycyl-L-methionine [side 1] = PMF [side 2] + glycyl-L-methionine [side 2]
Mass and charge balanced. Transport between compartments.

The same reaction in each source database:
- ModelSEED rxn12552 (Gly-Met transport via proton symport): H+ [outside] + Gly-Met [outside] = H+ [inside] + Gly-Met [inside]
